Relations of Homo sapiens CLEC18A in Comparative Toxicogenomics Database, through Pathway Commons
This database curates links between chemicals and genes. Its gene-to-gene pairs are inferred by rule, often only because both genes are linked to the same chemical, so the cited papers may not show a direct effect.

CLEC18A has its expression controlled by NOG [PMID 27188386]; TGFB1 [PMID 30165855].
CLEC18A is affected by 17beta-estradiol [PMID 30165855]; aristolochic acid A [PMID 33212167]; benzo[a]pyrene [PMID 27901495]; dorsomorphin [PMID 27188386]; entinostat [PMID 26272509, 27188386]; ethylparaben [PMID 37690743]; mercury dibromide [PMID 26272509, 27188386]; methylmercury chloride [PMID 28001369]; ozone [PMID 35430440]; trichostatin A [PMID 24935251]; valproic acid [PMID 23179753, 24383497, 26272509, 27188386, 28001369, 29154799].